Bpifa2 (MGI:MGI:97787)
GO-CAM causal activity model. Organism: Mus musculus.

Annotated activities:
- Bpifa2 has no recorded biological process [GO_REF:0000015]
Other statements:
- Bpifa2 (located in extracellular region (part of plasma)) [PMID 28775000]
- Bpifa2 (located in extracellular region (part of saliva)) [PMID 28775000]
- Bpifa2 (located in extracellular region (part of urine)) [PMID 28775000]
- Bpifa2 (located in extracellular region) [PMID 2582349]